GW 9578
Homo sapiens, Comparative Toxicogenomics Database, MeSH C121804

Interactions in context:
- PPARA protein affects the reaction [GW 9578 inhibits the reaction [Tetradecanoylphorbol Acetate results in increased expression of SPP1 mRNA]] (PMID 17360982)
- GW 9578 inhibits the reaction [Tetradecanoylphorbol Acetate results in increased expression of SPP1 mRNA] (PMID 17360982)
